LINC02022 (Homo sapiens): relations recorded in Comparative Toxicogenomics Database

LINC02022 is affected by Aflatoxin B2 alpha [PMID 30157460]; benzo[a]pyrene [PMID 30157460].